Reaction: (13S,14R)-13-O-Acetyl-1-hydroxy-cis-N-methylcanadine (MNXM103481) + CoA (MNXM727276) = acetyl-CoA (MNXM1104266) + (13S,14R)-1,13-Dihydroxy-cis-N-methylcanadine (MNXM746515)
Mass and charge balanced.

The same reaction in each source database:
- KEGG: (13S,14R)-1,13-Dihydroxy-cis-N-methylcanadine + Acetyl-CoA <=> (13S,14R)-13-O-Acetyl-1-hydroxy-cis-N-methylcanadine + CoA
- MetaCyc: acetyl-CoA + (13S,14R)-1,13-dihydroxy-cis-N-methylcanadine => (13S,14R)-13-O-acetyl-1-hydroxy-cis-N-methylcanadine + coenzyme A
- Rhea: (13S,14R)-1,13-dihydroxy-N-methylcanadine + acetyl-CoA = (13S,14R)-13-O-acetyl-1-hydroxy-N-methylcanadine + CoA
- ModelSEED: Acetyl-CoA + (13S,14R)-1,13-dihydroxy-N-methylcanadine = CoA + (13S,14R)-13-O-acetyl-1-hydroxy-N-methylcanadine

Names: acetyl-CoA:(13S,14R)-1,13-dihydroxy-N-methylcanadine O-acetyltransferase; (13S,14R)-1,13-dihydroxy-N-methylcanadine 13-O-acetyltransferase
EC numbers: 2.3.1.285 ((13S,14R)-1,13-dihydroxy-N-methylcanadine 13-O-acetyltransferase); 2.3.1.df
Source identifiers: KEGG R11689, MetaCyc RXN-19905, Rhea 57384, ModelSEED rxn43677
MetaNetX MNXR170915
